Monoamine GPCRs
Organism: Pan troglodytes. WikiPathways WP957.
This pathway was inferred from Homo sapiens pathway WP58(r20799)] with a 72% conversion rate.
Classified as: G protein mediated signaling pathway

G protein–coupled receptors (GPCRs) which are also known as seven-(pass)-transmembrane domain receptors, 7TM receptors, heptahelical receptors, serpentine receptor, and G protein–linked receptors (GPLR), constitute a large protein family of receptors that detect molecules outside the cell and activate internal signal transduction pathways and, ultimately, cellular responses. Coupling with G proteins, they are called seven-transmembrane receptors because they pass through the cell membrane seven times. Source: Wikipedia

Monoamine GPCRs are Rhodopsin-like GPCRs that bind to monoamine neurotransmitters. Monoamine neurotransmitters

Steps of the pathway (the order is not curated; it follows the arrows of the diagram):
1. (Acetylcholine, Muscarine) binds Muscarinic Acetylcholine Receptors
2. (Epinephrine, Norepinephrine) binds (ADRA2C, ADRA1A, ADRB3, ADRA1B, ADRA2A, ADRB1, ADRA2B, ADRA1D, ADRB2)
3. Histamine binds (HRH1, HRH2)
4. Dopamine binds (DRD3, DRD5, DRD4, DRD2, DRD1)
5. Serotonin binds (HTR4, HTR5B, HTR6, HTR1D, HTR1E, HTR7, HTR2A, HTR1F, HTR5A, HTR2C, HTR2B, HTR1A, HTR1B)
6. DRD1 leads to Gs Pathway
7. HTR1A leads to Gi/Go Pathway
8. ADRA1A leads to Gq/G11 Pathway
9. HRH1 leads to Gq/G11 Pathway
10. CHRM1 leads to Gq/G11 Pathway
11. DRD2 leads to Gi/Go Pathway
12. HTR1B leads to Gi/Go Pathway
13. ADRA1B leads to Gq/G11 Pathway
14. HRH2 leads to Gs Pathway
15. CHRM2 leads to Gi/Go Pathway
16. DRD3 leads to Gi/Go Pathway
17. HTR1D leads to Gi/Go Pathway
18. ADRA1D leads to Gq/G11 Pathway
19. CHRM3 leads to Gq/G11 Pathway
20. DRD4 leads to Gi/Go Pathway
21. HTR1E leads to Gi/Go Pathway
22. ADRA2A leads to Gi/Go Pathway
23. ADRA2A leads to Gq/G11 Pathway
24. CHRM4 leads to Gi/Go Pathway
25. DRD5 leads to Gi/Go Pathway
26. HTR1F leads to Gi/Go Pathway
27. ADRA2B leads to Gi/Go Pathway
28. CHRM5 leads to Gq/G11 Pathway
29. HTR2A leads to Gq/G11 Pathway
30. ADRA2C leads to Gi/Go Pathway
31. HTR2B leads to Gq/G11 Pathway
32. ADRB1 leads to Gs Pathway
33. HTR2C leads to Gq/G11 Pathway
34. ADRB2 leads to Gs Pathway
35. ADRB3 leads to Gs Pathway
36. HTR5A leads to Gs Pathway
37. HTR7 leads to Gs Pathway

Gene products (34): HRH1, ADRA2C, HTR4, DRD3, HRH2, CHRM3, ADRA1A, DRD5, HTR5B, DRD4, ADRB3, ADRA1B, CHRM2, HTR6, HTR1D, CHRM1, HTR1E, HTR7, CHRM4, DRD2, CHRM5, ADRA2A, HTR2A, HTR1F, DRD1, HTR5A, ADRB1, ADRA2B, HTR2C, HTR2B, HTR1A, ADRA1D, HTR1B, ADRB2

Small molecules: Serotonin, Epinephrine (HMDB0000068), Norepinephrine (HMDB0000216), Acetylcholine (HMDB0000895), Muscarine (PubChem-compound 9308), Histamine, Dopamine

Diagram labels: Histamine Receptors; Dopamine Receptors; Serotonin Receptors; Adrenergic Receptors